MNXR187909: reaction in the MetaNetX namespace

Reaction: 13-desoxypaxilline + Reduced flavin + O2 = paspalicine + Flavin + 2 H2O
Not balanced or not checked.

The same reaction in each source database:
- ModelSEED rxn48289: O2 + Reduced flavin + 13-Desoxypaxilline = 2 H2O + H+ + Flavin + Paspalicine
